Organism: Escherichia coli O17:K52:H18 (strain UMN026 / ExPEC)

Sub-pathway: D-glyceraldehyde 3-phosphate and glycerone phosphate from D-tagatose 6-phosphate
Step 2 of 2: D-tagatose-1,6-bisphosphate aldolase subunit GatY, gene gatY (ECUMN_2428), UniProt B7NCC6, EC 4.1.2.40
  D-tagatofuranose 1,6-bisphosphate = D-glyceraldehyde 3-phosphate + dihydroxyacetone phosphate [RHEA:22948]
  Cofactors: Zn(2+)
  Function: Catalytic subunit of the tagatose-1,6-bisphosphate aldolase GatYZ, which catalyzes the reversible aldol condensation of dihydroxyacetone phosphate (DHAP or glycerone-phosphate) with glyceraldehyde 3-phosphate (G3P) to produce tagatose 1,6-bisphosphate (TBP). Requires GatZ subunit for full activity and stability. Is involved in the catabolism of galactitol.
  Evidence for the pathway: by sequence model
Step 2 of 2: D-tagatose-1,6-bisphosphate aldolase subunit GatZ, gene gatZ (ECUMN_2427), UniProt B7NCC5
  Function: Component of the tagatose-1,6-bisphosphate aldolase GatYZ that is required for full activity and stability of the Y subunit. Could have a chaperone-like function for the proper and stable folding of GatY. When expressed alone, GatZ does not show any aldolase activity. Is involved in the catabolism of galactitol.
  Evidence for the pathway: by sequence model
Step 2 of 2: D-tagatose-1,6-bisphosphate aldolase subunit KbaY, gene kbaY (ECUMN_3621), UniProt B7NDC5, EC 4.1.2.40
  D-tagatofuranose 1,6-bisphosphate = D-glyceraldehyde 3-phosphate + dihydroxyacetone phosphate [RHEA:22948]
  Cofactors: Zn(2+)
  Function: Catalytic subunit of the tagatose-1,6-bisphosphate aldolase KbaYZ, which catalyzes the reversible aldol condensation of dihydroxyacetone phosphate (DHAP or glycerone-phosphate) with glyceraldehyde 3-phosphate (G3P) to produce tagatose 1,6-bisphosphate (TBP). Requires KbaZ subunit for full activity and stability.
  Evidence for the pathway: by sequence model
Step 2 of 2: D-tagatose-1,6-bisphosphate aldolase subunit KbaZ, gene kbaZ (ECUMN_3614), UniProt B7NDB8
  Function: Component of the tagatose-1,6-bisphosphate aldolase KbaYZ that is required for full activity and stability of the Y subunit. Could have a chaperone-like function for the proper and stable folding of KbaY. When expressed alone, KbaZ does not show any aldolase activity.
  Evidence for the pathway: by sequence model

Pathway: D-tagatose 6-phosphate degradation (carbohydrate metabolism) in Escherichia coli O17:K52:H18 (strain UMN026 / ExPEC).
